Peptidoglycan recycling in Coxiella burnetii (strain Dugway 5J108-111)

Class: Cell wall biogenesis

Member: Anhydro-N-acetylmuramic acid kinase, gene anmK (CBUD_1921), UniProt A9KEL6, EC 2.7.1.170
  1,6-anhydro-N-acetyl-beta-muramate + ATP + H2O = N-acetyl-D-muramate 6-phosphate + ADP + H(+) [RHEA:24952]
  Function: Catalyzes the specific phosphorylation of 1,6-anhydro-N-acetylmuramic acid (anhMurNAc) with the simultaneous cleavage of the 1,6-anhydro ring, generating MurNAc-6-P. Is required for the utilization of anhMurNAc either imported from the medium or derived from its own cell wall murein, and thus plays a role in cell wall recycling.
  Evidence for the pathway: by sequence model
